NEK9 activates NEK7 kinase activity and inhibits ability of NEK7 to activate NLRP3 inflammasome during mitosis (Human)
GO-CAM causal activity model. Organism: Homo sapiens.

Steps, upstream to downstream:
1. protein serine/threonine kinase activity, enabled by NEK9 [direct assay: PMID 19941817]
   happens during: mitotic G1 phase [PMID 19941817]
   input: NEK7 [PMID 19941817]
   part of: regulation of mitotic cell cycle [PMID 19941817]
   directly negatively regulates (-) step 3 (NEK7 molecular function activator activity) [direct assay: PMID 19941817]
   directly positively regulates (+) step 2 (NEK7 protein serine/threonine kinase activity) [direct assay: PMID 19941817]

2. protein serine/threonine kinase activity, enabled by NEK7 [direct assay: PMID 19941817]
   happens during: mitotic G1 phase [PMID 19941817]
   occurs in: microtubule organizing center [PMID 17586473]
   part of: regulation of mitotic cell cycle [PMID 19941817]

3. molecular function activator activity, enabled by NEK7 [direct assay: PMID 31189953]
   happens during: mitotic interphase [PMID 31189953]
   input: NLRP3 [PMID 31189953]
   occurs in: microtubule organizing center [PMID 17586473]
   part of: positive regulation of NLRP3 inflammasome complex assembly [PMID 31189953]

Gene products: NEK7, NEK9, NLRP3